MNXR130569: 3alpha-(17beta)-hydroxysteroid dehydrogenase (NAD(+))

Reaction: NADH (MNXM10) + H(+) (MNXM1) + estrone 3-sulfate (MNXM727399) = 17beta-estradiol 3-sulfate (MNXM1371533) + NAD(+) (MNXM8)
Mass and charge balanced.
EC numbers: 1.1.1.239 (3alpha-(17beta)-hydroxysteroid dehydrogenase (NAD(+)))

The same reaction in each source database:
- SABIO-RK 11523: NADH + H+ + Estrone 3-sulfate = NAD+ + Estradiol-17beta 3-sulfate
